Choline/ethanolamine kinase (CK1, UniProt Q9M9H6)

Organism: Arabidopsis thaliana
EC: 2.7.1.32;2.7.1.82

Function:
The probable choline/ethanolamine kinase in Arabidopsis thaliana, localized to the cell membrane, catalyzes two reactions: the conversion of ethanolamine to phosphoethanolamine and the conversion of choline into phosphocholine. In Arabidopsis thaliana, this enzyme is encoded by 4 differentially expressed genes (CK1, At1g74320, At4g09760, EMB1187).

Reactions catalysed:
Ethanolamine + Adenosine triphosphate => O-Phosphoethanolamine + Adenosine diphosphate + Hydrogen Ion
Choline + Adenosine triphosphate => Phosphorylcholine + Adenosine diphosphate